leinamycin biosynthesis intermediate 3 (cpd48803) in ModelSEED biochemistry

formula C36H52N5O12PR2S2, charge 0; SMILES *[NH2+][C@@H](COP(=O)([O-])OCC(C)(C)[C@@H](O)C(=O)NCCC(=O)NCCSC(=O)/C=C(/CC/C(C)=C/CC(=O)/C=C/C=C\c1csc([C@H](C)[NH3+])n1)[C@@H](C)C(=O)[O-])C(*)=O

MetaCyc LNM-biosynthesis-intermediate-3

Formed in:
- leinamycin biosynthesis intermediate 2 <=> H2O + leinamycin biosynthesis intermediate 3 (rxn57761)
Consumed in:
- Thiocysteine + leinamycin biosynthesis intermediate 3 <=> leinamycin biosynthesis intermediate 4 (rxn58095)